Propanil
Gallus gallus, Comparative Toxicogenomics Database, MeSH D011411

Interactions in context:
- Propanil inhibits the reaction [[6-fluorotestosterone co-treated with Norgestrel] binds to and results in increased activity of AR protein] (PMID 33049310)
